A pathway curated in 4 organisms.

Members:
- Nicotinamide N-methyltransferase (EC 2.1.1.1), 3 proteins: nicotinamide + S-adenosyl-L-methionine = 1-methylnicotinamide + S-adenosyl-L-homocysteine
- Carotenoid isomerooxygenase (EC 1.13.11.65), 1 protein: all-trans-zeaxanthin + O2 = (3R)-11-cis-3-hydroxyretinal + (3R)-all-trans-3-hydroxyretinal

Pathway: Cofactor metabolism.
